NSMCE2: pathway-derived functional interactions
Reactome functional interaction network. Organism: Homo sapiens.

NSMCE2 acts on [catalysis] RAD21, SMC1A, SMC3, STAG1, STAG2, SUMO1, UBE2I.
NSMCE2 is functionally linked, without direction, to [same complex] EID3, NSMCE1, NSMCE3, NSMCE4A, SMC5, SMC6.